An enzyme

[Reaction]
  MurNAc-L-Ala-D-isoglutaminyl-L-Lys-D-Ala-D-Ala-diphospho-ditrans,octacis-undecaprenyl-GlcNAc + glycyl-tRNAGly = MurNAc-L-Ala-D-isoglutaminyl-L-Lys-(N6-Gly)-D-Ala-D-Ala-diphospho-ditrans,octacis-undecaprenyl-GlcNAc + tRNAGly

[Reactions in KEGG]
  Glycyl-tRNA(Gly) + Undecaprenyl-diphospho-N-acetylmuramoyl-(N-acetylglucosamine)-L-alanyl-D-isoglutaminyl-L-lysyl-D-alanyl-D-alanine <=> tRNA(Gly) + Undecaprenyl-diphospho-N-acetylmuramoyl-(N-acetylglucosamine)-L-alanyl-D-isoglutaminyl-L-lysyl-(glycyl)-D-alanyl-D-alanine (R08776)

[Substrates]
  MurNAc-L-Ala-D-isoglutaminyl-L-Lys-D-Ala-D-Ala-diphospho-ditrans,octacis-undecaprenyl-GlcNAc; glycyl-tRNA(Gly)

[Products]
  MurNAc-L-Ala-D-isoglutaminyl-L-Lys-(N6-Gly)-D-Ala-D-Ala-diphospho-ditrans,octacis-undecaprenyl-GlcNAc; tRNA(Gly)

[Pathways]
  Peptidoglycan biosynthesis (map00550)
  Metabolic pathways (map01100)

The enzyme described above: lipid II:glycine glycyltransferase
EC 2.3.2.16
Class: Transferases > Acyltransferases > Aminoacyltransferases
Systematic name: MurNAc-L-Ala-D-isoglutaminyl-L-Lys-D-Ala-D-Ala-diphospho-ditrans,octacis-undecaprenyl-GlcNAc:glycine N6-glycyltransferase
Also called: N-acetylmuramoyl-L-alanyl-D-glutamyl-L-lysyl-D-alanyl-D-alanine-diphosphoundecaprenyl-N-acetylglucosamine:N6-glycine transferase; femX (gene name); alanyl-D-alanine-diphospho-ditrans,octacis-undecaprenyl-N-acetylglucosamine:glycine N6-glycyltransferase

[Comment]
  The enzyme from Staphylococcus aureus catalyses the transfer of glycine from a charged tRNA to MurNAc-L-Ala-D-isoglutaminyl-L-Lys-D-Ala-D-Ala-diphosphoundecaprenyl-GlcNAc (lipid II), attaching it to the N6 of the L-Lys at position 3 of the pentapeptide. This is the first step in the synthesis of the pentaglycine interpeptide bridge that is used in S. aureus for the crosslinking of different glycan strands to each other. Four additional Gly residues are subsequently attached by EC 2.3.2.17 (N-acetylmuramoyl-L-alanyl-D-glutamyl-L-lysyl-(N6-glycyl)-D-alanyl-D-alanine-diphosphoundecaprenyl-N-acetylglucosamine:glycine glycyltransferase) and EC 2.3.2.18 (N-acetylmuramoyl-L-alanyl-D-glutamyl-L-lysyl-(N6-triglycine)-D-alanyl-D-alanine-diphosphoundecaprenyl-N-acetylglucosamine:glycine glycyltransferase).

[Orthologs]
  peptidoglycan pentaglycine glycine transferase (the first glycine) (femX, fmhB, K11693)

[History]
  EC 2.3.2.16 created 2010

[References]
  Schneider T et al. In vitro assembly of a complete, pentaglycine interpeptide bridge containing cell wall precursor (lipid II-Gly5) of Staphylococcus aureus. Mol Microbiol 53:675-85 (2004) PMID:15228543
